Thermodynamics of the reactions of carboxymethylhydantoinase (EC 3.5.2.4), NIST TECRDB

L-5-carboxymethylhydantoin(aq) + H2O(l) = N-carbamoyl-L-aspartate(aq)
  Lieberman I.; Kornberg A.; J. Biol. Chem.; 207 911 (1954). Method: spectrophotometry and radioactivity. Buffer: phosphate (0.017 mol dm-3).
  - K' 0.53, T 307.15 K, pH 6.1, rating B